Pathway: heme A biosynthesis
Organism: Listeria innocua serovar 6a (strain ATCC BAA-680 / CLIP 11262)

Class: Porphyrin-containing compound metabolism

Sub-pathway: heme A from heme O
Step 1 of 1: Heme A synthase, gene ctaA (lin2164), UniProt Q929V9, EC 1.17.99.9
  Fe(II)-heme o + 2 A + H2O => Fe(II)-heme a + 2 AH2 [RHEA:63388]
  Cofactors: heme b
  Location: Cell membrane; Multi-pass membrane protein
  Function: Catalyzes the conversion of heme O to heme A by two successive hydroxylations of the methyl group at C8. The first hydroxylation forms heme I, the second hydroxylation results in an unstable dihydroxymethyl group, which spontaneously dehydrates, resulting in the formyl group of heme A.
  Evidence for the pathway: by sequence model
